ASCL2 (achaete-scute family bHLH transcription factor 2)
Homo sapiens, CollecTRI2

Regulator class: DNA-binding transcription factor
Content: signed links from curated resources and from text mining of abstracts (ExTRI2); counts in brackets are statements of an increase or a decrease

Activated targets (31):
- TNF (tumor necrosis factor): ExTRI2; PMID 28728856
- TGFB1 (transforming growth factor beta 1): ExTRI2; PMID 37591954
- LEF1 (lymphoid enhancer binding factor 1): ExTRI2; PMID 30706227
- IL21 (interleukin 21): ExTRI2; PMID 28728856
- CASP3 (caspase 3): ExTRI2; PMID 31788333
- CCND1 (cyclin D1): ExTRI2; PMID 38183173
- PROM1 (prominin 1): ExTRI2; PMID 22384170
- PDCD1 (programmed cell death 1): ExTRI2; PMID 28728856
- CKM (creatine kinase, M-type): ExTRI2, GEREDB (2 up, 0 down); PMID 1314394
- NFKBID (NFKB inhibitor delta): ExTRI2; PMID 28040417
- FLT1 (fms related receptor tyrosine kinase 1): ExTRI2; PMID 30714556
- ATG9B (autophagy related 9B): ExTRI2; PMID 35882624
- OLFM4 (olfactomedin 4): ExTRI2; PMID 20479215
- EPHB2 (EPH receptor B2): ExTRI2; PMID 30017821
- CXCL8 (C-X-C motif chemokine ligand 8): ExTRI2; PMID 28728856
- CD58 (CD58 molecule): ExTRI2 (2 up, 0 down); PMID 30006149
- KLF4 (KLF transcription factor 4): ExTRI2; PMID 38183173
- CXCR5 (C-X-C motif chemokine receptor 5): ExTRI2 (2 up, 0 down); PMID 28728856, 24463518
- CCNB1 (cyclin B1): ExTRI2; PMID 16199862
- MYC (MYC proto-oncogene, bHLH transcription factor): ExTRI2; PMID 38183173
- IL6 (interleukin 6): ExTRI2; PMID 28728856
- BCL6 (BCL6 transcription repressor): ExTRI2; PMID 28728856
- LGR5 (leucine rich repeat containing G protein-coupled receptor 5): ExTRI2; PMID 20479215, 25658363, 30017821
- POU5F1 (POU class 5 homeobox 1): ExTRI2; PMID 38183173
- TSPAN8 (tetraspanin 8): ExTRI2; PMID 30706227
- ASCL1 (achaete-scute family bHLH transcription factor 1): GEREDB; PMID 15939382
- IL10 (interleukin 10): ExTRI2 (3 up, 0 down); PMID 30722992
- RNF43 (ring finger protein 43): ExTRI2; PMID 30017821
- TLR4 (toll like receptor 4): ExTRI2 (2 up, 0 down); PMID 36008864
- SOX9 (SRY-box transcription factor 9): ExTRI2; PMID 20479215, 38183173
- DPEP1 (dipeptidase 1): ExTRI2; PMID 35670012

Repressed targets (22):
- ARHGAP25 (Rho GTPase activating protein 25): ExTRI2; PMID 37326327
- CCR7 (C-C motif chemokine receptor 7): ExTRI2; PMID 24463518
- CDH1 (cadherin 1): ExTRI2; PMID 30106147
- CDX2 (caudal type homeobox 2): ExTRI2 (1 up, 5 down); PMID 26307678
- CYP19A1 (cytochrome P450 family 19 subfamily A member 1): ExTRI2, GEREDB, NTNU Curated (1 up, 7 down); PMID 12917334, 11043580
- DUSP4 (dual specificity phosphatase 4): ExTRI2; PMID 35774798
- EPHB3 (EPH receptor B3): ExTRI2 (1 up, 1 down); PMID 20479215, 25277775, 24707046
- GGH (gamma-glutamyl hydrolase): ExTRI2; PMID 11043580
- IL17A (interleukin 17A): ExTRI2; PMID 30722992
- IL2RA (interleukin 2 receptor subunit alpha): ExTRI2 (0 up, 3 down); PMID 37130460
- MAP1LC3A (microtubule associated protein 1 light chain 3 alpha): ExTRI2; PMID 34012655
- MIR141 (microRNA 141): ExTRI2; PMID 25371200
- MIR200A (microRNA 200a): ExTRI2; PMID 25371200
- MIR200B (microRNA 200b): ExTRI2; PMID 25371200
- MIR200C (microRNA 200c): ExTRI2; PMID 25371200
- MIR223 (microRNA 223): ExTRI2 (0 up, 3 down); PMID 30106147
- MIR429 (microRNA 429): ExTRI2; PMID 25371200
- MUC2 (mucin 2, oligomeric mucus/gel-forming): ExTRI2 (0 up, 2 down); PMID 26307678
- MYRF (myelin regulatory factor): ExTRI2; PMID 27993983
- PCSK6 (proprotein convertase subtilisin/kexin type 6): ExTRI2, GEREDB (0 up, 3 down); PMID 14561729
- SOX10 (SRY-box transcription factor 10): ExTRI2; PMID 33091368
- TFF3 (trefoil factor 3): ExTRI2; PMID 26307678

Targets with no sign in the literature, given a positive sign by the database's default rules (9):
- AICDA (activation induced cytidine deaminase): ExTRI2; PMID 34077723
- CDKN1C (cyclin dependent kinase inhibitor 1C): ExTRI2; PMID 12196582
- CXCR4 (C-X-C motif chemokine receptor 4): ExTRI2, GEREDB; PMID 12196582, 20460542
- EGR1 (early growth response 1): ExTRI2, GEREDB; PMID 12196582
- ETS2 (ETS proto-oncogene 2, transcription factor): ExTRI2; PMID 20479215
- IGF2 (insulin like growth factor 2): ExTRI2; PMID 7773285
- INS (insulin): ExTRI2; PMID 7773285
- MOB1A (MOB kinase activator 1A): ExTRI2; PMID 12196582
- MYB (MYB proto-oncogene, transcription factor): ExTRI2; PMID 31391555
